OptFlux repository model iLB1027: Galactose metabolism
Organism: an organism that the file does not name
3 reactions and 3 genes.
The model file names no subsystems; reactions are grouped by the subsystem or pathway that their identifiers have in BiGG, VMH, KEGG or MetaCyc, so a group may be only a fragment of its pathway.

reaction | equation | compartment | EC | gene rule | PMID
Galactokinase | ATP + D-Galactose → ADP + H+ + beta-L-Galactose 1-phosphate | cytoplasm | - | G_306645 | -
Galactose-1-phosphate uridylyltransferase | H+ + UTP + beta-L-Galactose 1-phosphate → Diphosphate + UDP-alpha-D-galactose | cytoplasm | 2.7.7.10, 2.7.7.64 | G_303943 | -
UDP-Glucose-Pyrophosphorylase/Phosphoglucomutase fusion protein | H+ + UTP + D-Glucose 6-phosphate → Diphosphate + UDP-glucose | cytoplasm | - | G_312085 | -